# Endothelin-converting enzyme 1
Class: enzyme
Family: M13: Neprilysin
Genes: human ECE1; mouse Ece1; rat Ece1

Ligands:
1. KC-12615 (inhibitor, inhibition; pIC50 5.8; human; PMID 22480515)
2. PD159790 (inhibitor, inhibition, selective; pKi 5.6; human)
3. SM19712 (inhibitor, inhibition, selective; pIC50 7.4; rat; PMID 11043447)
4. compound 22 [PMID: 19899765] (inhibitor, inhibition; pKi 5.9; human; PMID 19899765)
5. daglutril (inhibitor, inhibition; human)

Rank order of potency: endothelin-1, endothelin-2, endothelin-3 (Human)